# THUMPD3-TRM112 methyltransferase complex
Organism: Homo sapiens
Complex Portal accession: CPX-2486
Assembly: Heterodimer

S-adenosylmethionine-dependent methyltransferase which catalyzes methylation of the amino group at the C2 position of guanine-6 to form N2-methylguanosine (m2G6) in a wide range of G6-containing human cytoplasmic tRNAs. The complex recognizes the characteristic 3′-CCA of mature tRNAs. The m2G7 of tRNATrp is also introduced by THUMPD3-TRMT112.

Properties: TRMT112 binding stabilises its partner methyltransferase while also enhancing substrate binding.

Gene Ontology: tRNA (guanine) methyltransferase activity (GO:0016423); tRNA methyltransferase complex (GO:0043527); cytoplasm (GO:0005737); tRNA methylation (GO:0030488)

Components:
1. S-adenosyl-L-methionine zwitterion (CHEBI:59789), 1 copy
2. THUMPD3 (tRNA (guanine(6)-N(2))-methyltransferase THUMP3, UniProt Q9BV44), 1 copy
3. TRMT112 (Multifunctional methyltransferase subunit TRM112-like protein, UniProt Q9UI30), 1 copy

EC: 2.1.1
Evidence: biological system reconstruction evidence based on inference from background scientific knowledge used in manual assertion (ECO:0005547); intact:EBI-30812659
References: PMID 34669960, PMID 34948388